Text mining of the figure suggests these Homo sapiens genes: IFNG, DEPTOR, AHR

Caption: Cancer cells acquire a diverse pool of amino acids from surrounding stromal and immune cells to support growth, signaling and immune evasion. CAFs provide alanine, glutamine, proline, arginine and citrulline, whereas adipocytes contribute BCAAs. Citrulline and arginine are primarily provided to macrophages, and other metabolites fuel glutaminolysis, the TCA cycle, mTORC1 activation, polyamine biosynthesis and metabolic pathways in tumor cells. Cancer cells secrete proline into the ECM, contributing to remodeling of the microenvironment. Effector immune cells require glutamine, arginine and BCAAs to sustain TCR signaling, proliferation, mTORC1 activation and IFN-γ production. The competition for these nutrients impairs effector function, supporting tumor growth. Glutamine or arginine depletion skews the balance toward immunosuppressive cells. Arginase activity and AHR–kynurenine signaling are exploited by immunosuppressive cells in the TME to promote tolerogenic DC differentiation and Treg induction, which also support tumor growth. Collectively, these reciprocal nutrient exchanges shape a metabolically competitive and immunosuppressive tumor ecosystem
Paper: Metabolic networks in the tumor microenvironment: roles of amino acid and lipid metabolism pathways in cancer progression and therapy. Yulseung Sung, et al. Exp Mol Med. 2026 Apr;58(4). PMC13144319, F2
Pathway figure: Amino acids in the TME
